MNXR170031: reaction in the MetaNetX namespace

Reaction: reduced [NADPH--hemoprotein reductase] + (5Z,8Z,11Z,14Z)-eicosatetraenoate + O2 = oxidized [NADPH--hemoprotein reductase] + 16(S)-hydroxy-(5Z,8Z,11Z,14Z)-eicosatetraenoate + H2O
Not balanced or not checked.
Compounds:
- reduced [NADPH--hemoprotein reductase] (MNXM1090405; rheaG:11964)
- (5Z,8Z,11Z,14Z)-eicosatetraenoate (MNXM1107770; chebi:32395), C20H31O2, charge -1, SMILES CCCCC/C=C\C/C=C\C/C=C\C/C=C\CCCC(=O)[O-]
- O2 (MNXM735438; chebi:15379), O2, charge 0, SMILES O=O
- oxidized [NADPH--hemoprotein reductase] (MNXM1090406; rheaG:11965)
- 16(S)-hydroxy-(5Z,8Z,11Z,14Z)-eicosatetraenoate (MNXM745173; chebi:137167), C20H31O3, charge -1, SMILES CCCC[C@H](O)/C=C\C/C=C\C/C=C\C/C=C\CCCC(=O)[O-]
- H2O (WATER; mnx:WATER), H2O, charge 0, SMILES [H]O[H]

The same reaction in each source database:
- Rhea 53312: (5Z,8Z,11Z,14Z)-eicosatetraenoate + reduced [NADPH--hemoprotein reductase] + O2 = 16(S)-hydroxy-(5Z,8Z,11Z,14Z)-eicosatetraenoate + oxidized [NADPH--hemoprotein reductase] + H2O + H(+)
